Pathway: agmatine biosynthesis
Organism: Shewanella piezotolerans (strain WP3 / JCM 13877)

Class: Amine and polyamine biosynthesis

Sub-pathway: agmatine from L-arginine
Step 1 of 1: Biosynthetic arginine decarboxylase, gene speA (swp_3024), UniProt B8CR70, EC 4.1.1.19
  L-arginine + H(+) = agmatine + CO2 [RHEA:17641]
  Cofactors: Mg(2+), pyridoxal 5'-phosphate
  Function: Catalyzes the biosynthesis of agmatine from arginine.
  Evidence for the pathway: by sequence model
